9-methylthiononylhydroximate (cpd26640) in ModelSEED biochemistry

formula C10H20NOS2, charge -1, mass 235.0; SMILES CSCCCCCCCCC([S-])=NO; InChIKey XVYHPPOLIATKBU-UHFFFAOYSA-M

Synonyms: (Z)-N-hydroxy-9-(methylsulfanyl)nonimidothioate; (E)-N-hydroxy-9-(methylsulfanyl)nonimidothioate; (E)-omega-(methylsulfanyl)nonyl-thiohydroximate; (Z)-omega-(methylsulfanyl)nonyl-thiohydroximate

MetaCyc CPDQT-415

Formed in:
- H2O + 9-methylthiononylhydroximoyl-cysteinylglycine <=> H+ + L-Serylglycine + 9-methylthiononylhydroximate (rxn21833)
- H2O + S-9-methylthiononylhydroximoyl-L-cysteine => NH3 + Pyruvate + H+ + 9-methylthiononylhydroximate (rxn27045, EC 4.4.1.-)
Consumed in:
- 9-methylthiononylhydroximate + UDP-GLUCOSE => UDP + 8-methylthiooctyldesulfoglucosinolate (rxn27054, EC 2.4.1.195)
- UDP-glucose + 9-methylthiononylhydroximate => UDP + 8-methylthiooctyldesulfoglucosinolate (rxn37543, EC 2.4.1.195)